A KEGG ortholog group

The ortholog described above: immune protein Tsi6
KEGG ortholog K28300
Symbol: tsi6
